Reaction: taurocholate (MNXM1104296) [side 1] = taurocholate (MNXM1104296) [side 2]
Mass and charge balanced. Transport between compartments.
Compounds:
- taurocholate (MNXM1104296; chebi:36257), C26H44NO7S, charge -1, SMILES C[C@H](CCC(=O)NCCS(=O)(=O)[O-])[C@H]1CC[C@H]2[C@@H]3[C@H](O)C[C@@H]4C[C@H](O)CC[C@]4(C)[C@H]3C[C@H](O)[C@]12C

The same reaction in each source database:
- BiGG: Taurocholic acid C26H45NO7S [model boundary] = Taurocholic acid C26H45NO7S [extracellular]
- BiGG: Taurocholic acid C26H45NO7S [model boundary] = Taurocholic acid C26H45NO7S [cytosol]
- BiGG: Taurocholic acid C26H45NO7S [cytosol] = Taurocholic acid C26H45NO7S [extracellular]
- BiGG: Taurocholic acid C26H45NO7S [cytosol] = Taurocholic acid C26H45NO7S [peroxisome]
- Rhea: taurocholate(out) = taurocholate(in)
- SABIO-RK: Taurocholate [inside] <=> Taurocholate [outside]
- VMH: taurocholate [extracellular] => taurocholate [cytosol]
- VMH: taurocholate [extracellular] => taurocholate [periplasm]
- VMH: taurocholate [peroxisome] => taurocholate [cytosol]

Names: Taurocholic acid exchange; Sink for Taurocholate; Bile acid intracellular transport

Source identifiers: BiGG EX_tchola_e, BiGG SK_tchola_c, BiGG TCHOLAte, BiGG TCHOLAtx, Rhea 71703, SABIO-RK 12169, VMH TCHOLAte, VMH TCHOLAtex, VMH TCHOLAtx
MetaNetX MNXR146506
